MNXR179553: RXN0-5257

Reaction: sn-glycerol 1-phosphate (MNXM727062) = dihydroxyacetone phosphate (MNXM77) + 2 e(-) (MNXM861)
Not balanced or not checked.
Compounds:
- sn-glycerol 1-phosphate (MNXM727062; chebi:57685), C3H7O6P, charge -2, SMILES O=P([O-])([O-])OC[C@@H](O)CO
- dihydroxyacetone phosphate (MNXM77; chebi:57642), C3H5O6P, charge -2, SMILES O=C(CO)COP(=O)([O-])[O-]
- e(-) (MNXM861; chebi:10545)

The same reaction in each source database:
- ModelSEED rxn30986 (RXN0-5257; reac_1162): 2 H+ + Glycerone-phosphate + 2 e- = DL-Glyceryl 1-phosphate
